Reaction: 2 NADH + 2 H+ + O2 + Stearoyl-CoA <-> 2 NAD+ + 2 H2O + Oleoyl-CoA (SABIO-RK)
MetaNetX Reaction: MNXR131588

Gallus gallus: stearoyl-CoA 9-desaturase (EC 1.14.19.1). Source: Purification and properties of hen liver microsomal terminal enzyme involved in stearoyl coenzyme A desaturation and its quantitation in neonatal chicks (PMID 36392).
  NADH + Stearoyl-CoA + H+ + O2 => H2O + Oleoyl-CoA + NAD+; tissue liver; inhibited by Decanoyl-CoA; rate law Competitive inhibition; pH 7.2; concentration(NADH) 0.0002 M, concentration(unknown compound) 0.1 mg/ml, concentration(Stearoyl-CoA) 3e-05 M, Ki(Decanoyl-CoA) 1.5e-05 M
  O2 + Stearoyl-CoA + H+ + NADH => H2O + Oleoyl-CoA + NAD+; tissue liver; inhibited by Lauroyl-CoA; rate law Competitive inhibition; pH 7.2; concentration(Stearoyl-CoA) 3e-05 M, concentration(unknown compound) 0.1 mg/ml, Ki(Lauroyl-CoA) 3e-05 M, concentration(NADH) 0.0002 M